Possible Homo sapiens genes, matched automatically to the figure's text: HAND1, CDC25B, CDC25C, GPHA2, CDC25A, PRKAR2B, NRG1, PIMREG, PRKAR2A, PRKACA, PRKACB, PRKAR1B, PRKAR1A, PRKACG

Caption: The putative pathway and analysis schematic diagram of glucose repression in K. marxianus. a Putative signaling pathway of glucose repression in K. marxianus. The orange color icons indicated that the correspondent gene was disrupted and the dash icons indicated that the gene was not found in genome of K. marxianus based on theoretical translation or homology analysis; the circles indicate regulators, the squares indicate glucose sensors, while rectangles indicate enzymes. b Schematic diagram of the analysis process on glucose repression of xylose utilization in K. marxianus. HXK1: hexokinase; GLK1: glucokinase; SNF1: sucrose non-fermenting, AMP-activated S/T protein kinase; CYR1: adenylate cyclase; RAS: GTPaes; MIG1: multicopy inhibitor of GAL gene expression; ADR1: alcohol dehydrogenase ii synthesis regulator; CAT8: CATabolite repression; NRG1: negative regulator of glucose-repressed genes; MSN2: multicopy suppressor of SNF1 mutation; RDS2: regulator of drug sensitivity; RGT1: restores glucose transport
Paper: Release of glucose repression on xylose utilization in Kluyveromyces marxianus to enhance glucose-xylose co-utilization and xylitol production from corncob hydrolysate. Yan Hua, et al. Microb Cell Fact. 2019;18:24. PMC6359873, F1
Pathway figure: Putative pathway and analysis schematic diagram of glucose repression in K
